Reaction: Gibberellin A51 = gibberellin A51-catabolite
Not balanced or not checked.
Compounds:
- Gibberellin A51 (MNXM1364246; keggC:C11865), C19H24O5, charge 0, SMILES C=C1C[C@]23C[C@H]1CC[C@H]2[C@@]12C[C@H](O)C[C@](C)(C(=O)O1)[C@H]2[C@@H]3C(=O)O
- gibberellin A51-catabolite (MNXM8626; chebi:29600), C19H22O5, charge 0, SMILES C=C1C[C@]23C[C@H]1CC[C@H]2C1=CC(=O)C[C@@](C)(C(=O)O)[C@H]1[C@@H]3C(=O)O

The same reaction in each source database:
- KEGG: Gibberellin A51 <=> Gibberellin A51-catabolite
- ModelSEED: Gibberellin A51 = 3 H+ + Gibberellin A51-catabolite

Names: (gibberellin-1),2-oxoglutarate:oxygen oxidoreductase (2beta-hydroxylating); (2beta-hydroxylating); (gibberellin-1),2-oxoglutarate:oxygen oxidoreductase; R06343; gibberellin 2beta-dioxygenase
EC numbers: 1.14.11.13 (gibberellin 2beta-dioxygenase)
Source identifiers: KEGG R06343, ModelSEED rxn04216
MetaNetX MNXR149518
